Automatic matches of the figure's words to Homo sapiens gene names (unchecked): GNAI3, GNAI2, GNAI1, GNAT1, GNAZ, GNAT3, GNAT2, DES, GNAO1

Caption: Induction of the oxylipin biosynthethic pathway in arbuscular mycorrhizal symbiosis. Metabolic scheme of the oxylipin pathway including the 9-LOX and 13-LOX branches (modified after ). Shaded boxes show the metabolites analysed by LC-MS/MS in the present study. Thick arrows indicate the direction of the changes in expression levels compared with non-mycorrhizal control roots (up- or down-regulated) of the genes coding for the enzyme cited, as determined by the transcriptomic analysis; = indicates no changes in gene expression. LOX, lipoxygenase; AOS, allene oxide synthase; AOC, allene oxide cyclase; OPR3, oxo-phytodienoic acid reductase; JMT, jasmonic acid carboxyl methyltransferase; JAME, methyl jasmonate esterase; JAR1, jasmonate-amino synthetase; HPL, hydroperoxide lyase; and DES, divinyl ether synthase.
Paper: Hormonal and transcriptional profiles highlight common and differential host responses to arbuscular mycorrhizal fungi and the regulation of the oxylipin pathway. Juan A. López-Ráez, et al. J Exp Bot. 2010 Jun;61(10):2589-2601. PMC2882257, F3
Pathway figure: Induction of the oxylipin biosynthethic pathway in arbuscular mycorrhizal symbiosis
